Lactic Acid
Salmo salar, Comparative Toxicogenomics Database, MeSH D019344

Effects on cell and tissue processes:
- Arachidonic Acid inhibits the reaction [[Chlorpyrifos results in decreased glucose metabolic process] which results in decreased abundance of Lactic Acid], in Hepatocytes (PMID 31536758)
- [Chlorpyrifos results in decreased glucose metabolic process] which results in decreased abundance of Lactic Acid, in Hepatocytes (PMID 31536758)
- Eicosapentaenoic Acid inhibits the reaction [[Chlorpyrifos results in decreased glucose metabolic process] which results in decreased abundance of Lactic Acid], in Hepatocytes (PMID 31536758)
